Receptor: Il22ra1
Organism: Mus musculus
Protein name: Interleukin-22 receptor subunit alpha-1

Ligands in cell-cell communication lists:
1. Il20 (Interleukin-20): listed by Baccin 2020, Cain 2020, CellTalkDB, ConnectomeDB2025, NicheNet v1, OmniPath ligrecextra, Skelly 2018; inferred from the human pair; stimulation; Interleukin; secreted ligand; curators' verdict: not expressed; PMID 12974481, 11564763, 12351624, 23331499, 11163236, 17208301
2. Il22 (Interleukin-22): listed by Baccin 2020, Cain 2020, CellTalkDB, ConnectomeDB2025, NicheNet v1, OmniPath ligrecextra, Yuzwa 2016; inferred from the human pair; stimulation; Interleukin; secreted ligand; curators' verdict: not expressed; PMID 17027512, 11035029, 20462497, 12941475, 12513909, 18599299, 10875937, 18675809, 11035, 15120653, 58985, 29608910
3. Il24 (Interleukin-24): listed by Baccin 2020, Cain 2020, CellTalkDB, ConnectomeDB2025, NicheNet v1, Skelly 2018, Yuzwa 2016; inferred from the human pair; Interleukin; secreted ligand; curators' verdict: not expressed; PMID 12974481, 11564763, 11706020, 12351624
4. A0A0R4J1N5: listed by OmniPath ligrecextra; stimulation; PMID 23331499, 12974481, 17208301, 30111632, 11564763
5. Il10 (Interleukin-10): listed by NicheNet v1; predicted
6. Il22b (Interleukin-22b): listed by OmniPath ligrecextra; stimulation; PMID 20462497, 12941475, 12513909, 11035029, 18599299, 10875937, 18675809, 11035, 15120653, 58985, 29608910